PTK6
Mus musculus, iPTMnet

Note: the organism is that of the substrates

Substrates (phosphorylation sites) (5):
- Eps8 (EGFR pathway substrate 8): Y497 (RLIMS-P); Y524 (RLIMS-P); Y534 (RLIMS-P); PMID 28214294
- Pxn (paxillin): Y118 (UniProt); PMID 18034455
- Ctnnb1 (catenin beta 1): Y142 (UniProt); PMID 12640114
- Arhgap35 (Rho GTPase activating protein 35): Y1105 (UniProt); PMID 16971514
- Stat3 (signal transducer and activator of transcription 3): Y705 (UniProt); PMID 11294897
